Reaction: NADP(+) (MNXM5) + trans-2-Enoyl-CoA (MNXM728530) = a (2E,4E)-dienoyl-CoA (MNXM729023) + NADPH (MNXM738702)
Not balanced or not checked.

The same reaction in each source database:
- ModelSEED: NADP + trans-2-Enoyl-CoA = NADPH + H+ + trans,trans-2,3,4,5-Tetradehydroacyl-CoA

Names: trans-2,3-didehydroacyl-CoA:NADP+ 4-oxidoreductase; R04319; 2,4-dienoyl-CoA reductase [(2E)-enoyl-CoA-producing]
EC numbers: 1.3.1.34 (2,4-dienoyl-CoA reductase [(2E)-enoyl-CoA-producing])
Source identifiers: ModelSEED rxn06651
MetaNetX MNXR148657
